Reaction: D-galactonate + H(+) = D-galactono-1,5-lactone + H2O
Mass and charge balanced.

The same reaction in each source database:
- KEGG: D-Galactono-1,5-lactone + H2O <=> D-Galactonate
- Rhea: D-galactono-1,5-lactone + H2O = D-galactonate + H(+)
- SABIO-RK: H2O + D-Galactono-1,5-lactone = D-Galactonate
- ModelSEED: H2O + D-Galactono-1,5-lactone = H+ + D-Galactonate

Names: gluconolactonase
EC numbers: 3.1.1.17 (gluconolactonase)
Source identifiers: KEGG R10604, Rhea 59308, SABIO-RK 12005, ModelSEED rxn40356
MetaNetX MNXR113931
